heme O synthase (Protoheme IX farnesyltransferase, cyoE, UniProt P0AEA5)

Organism: Escherichia coli K-12
Cofactors: Magnesium
EC: 2.5.1.-

Reactions catalysed:
ferroheme b + Water + Farnesyl pyrophosphate => Heme O + Pyrophosphate

Function:
Involved in protoheme IX farnesyltransferase activity. Converts heme B (protoheme IX) to heme O by substitution of the vinyl group on carbon 2 of heme B porphyrin ring with a hydroxyethyl farnesyl side group.